Alcohol-associated cancer and deregulation of Pol III genes
Alcohol-associated cancer and deregulation of Pol III genes. Ganggang Shi, et al. Gene. ;612:25-28. PMC5374039, F1

Alcohol increases Brf1 expression through JNK1 and c-Jun pathway, which in turn upregulates Pol III gene transcription to promote cell transformation and tumor development caused by alcohol.
